Lipopolysaccharide biosynthesis in Escherichia coli O6:K15:H31 (strain 536 / UPEC)

Class: Bacterial outer membrane biogenesis

Member: Bifunctional polymyxin resistance protein ArnA, gene arnA (ECP_2298), UniProt Q0TFI7, EC 2.1.2.13, 1.1.1.305
  UDP-alpha-D-glucuronate + NAD(+) = UDP-beta-L-threo-pentopyranos-4-ulose + CO2 + NADH [RHEA:24702]
  UDP-4-amino-4-deoxy-beta-L-arabinose + (6R)-10-formyltetrahydrofolate = UDP-4-deoxy-4-formamido-beta-L-arabinose + (6S)-5,6,7,8-tetrahydrofolate + H(+) [RHEA:24706]
  Function: Bifunctional enzyme that catalyzes the oxidative decarboxylation of UDP-glucuronic acid (UDP-GlcUA) to UDP-4-keto-arabinose (UDP-Ara4O) and the addition of a formyl group to UDP-4-amino-4-deoxy-L-arabinose (UDP-L-Ara4N) to form UDP-L-4-formamido-arabinose (UDP-L-Ara4FN). The modified arabinose is attached to lipid A and is required for resistance to polymyxin and cationic antimicrobial peptides.
  Evidence for the pathway: by sequence model
Member: UDP-4-amino-4-deoxy-L-arabinose--oxoglutarate aminotransferase, gene arnB (ECP_2296), UniProt Q0TFI9, EC 2.6.1.87
  UDP-4-amino-4-deoxy-beta-L-arabinose + 2-oxoglutarate = UDP-beta-L-threo-pentopyranos-4-ulose + L-glutamate [RHEA:24710]
  Cofactors: pyridoxal 5'-phosphate
  Evidence for the pathway: by sequence model
Member: Undecaprenyl-phosphate 4-deoxy-4-formamido-L-arabinose transferase, gene arnC (ECP_2297), UniProt Q0TFI8, EC 2.4.2.53
  UDP-4-deoxy-4-formamido-beta-L-arabinose + di-trans,octa-cis-undecaprenyl phosphate = 4-deoxy-4-formamido-alpha-L-arabinopyranosyl di-trans,octa-cis-undecaprenyl phosphate + UDP [RHEA:27722]
  Location: Cell inner membrane; Multi-pass membrane protein
  Function: Catalyzes the transfer of 4-deoxy-4-formamido-L-arabinose from UDP to undecaprenyl phosphate. The modified arabinose is attached to lipid A and is required for resistance to polymyxin and cationic antimicrobial peptides.
  Evidence for the pathway: by sequence model
Member: Probable 4-deoxy-4-formamido-L-arabinose-phosphoundecaprenol deformylase ArnD, gene arnD (ECP_2299), UniProt Q0TFI6, EC 3.5.1.n3
  4-deoxy-4-formamido-alpha-L-arabinopyranosyl di-trans,octa-cis-undecaprenyl phosphate + H2O = 4-amino-4-deoxy-alpha-L-arabinopyranosyl di-trans,octa-cis-undecaprenyl phosphate + formate [RHEA:27734]
  Function: Catalyzes the deformylation of 4-deoxy-4-formamido-L-arabinose-phosphoundecaprenol to 4-amino-4-deoxy-L-arabinose-phosphoundecaprenol. The modified arabinose is attached to lipid A and is required for resistance to polymyxin and cationic antimicrobial peptides.
  Evidence for the pathway: by sequence model
Member: Probable 4-amino-4-deoxy-L-arabinose-phosphoundecaprenol flippase subunit ArnE, gene arnE (ECP_2301), UniProt Q0TFI4
  Location: Cell inner membrane; Multi-pass membrane protein
  Function: Translocates 4-amino-4-deoxy-L-arabinose-phosphoundecaprenol (alpha-L-Ara4N-phosphoundecaprenol) from the cytoplasmic to the periplasmic side of the inner membrane.
  Evidence for the pathway: by sequence model
Member: Probable 4-amino-4-deoxy-L-arabinose-phosphoundecaprenol flippase subunit ArnF, gene arnF (ECP_2302), UniProt Q0TFI3
  Location: Cell inner membrane; Multi-pass membrane protein
  Function: Translocates 4-amino-4-deoxy-L-arabinose-phosphoundecaprenol (alpha-L-Ara4N-phosphoundecaprenol) from the cytoplasmic to the periplasmic side of the inner membrane.
  Evidence for the pathway: by sequence model
Member: 2-dehydro-3-deoxyphosphooctonate aldolase, gene kdsA (ECP_1263), UniProt Q0TIF5, EC 2.5.1.55
  D-arabinose 5-phosphate + phosphoenolpyruvate + H2O = 3-deoxy-alpha-D-manno-2-octulosonate-8-phosphate + phosphate [RHEA:14053]
  Location: Cytoplasm
  Evidence for the pathway: by sequence model
